Organism: Homo sapiens
EC: 3.6.5.5
Location: Cytoplasm; Cytoplasm; cytoskeleton; Cell junction; Cell junction; synapse; synapse; postsynaptic cell membrane; postsynaptic density
General function: Involved in GTP binding
Specific function: Microtubule-associated force-producing protein involved in producing microtubule bundles and able to bind and hydrolyze GTP. Most probably involved in vesicular trafficking processes, in particular endocytosis. Involved in cytokinesis.
Domains: PH (PF00169), Dynamin_N (PF00350), Dynamin_M (PF01031), GED (PF02212)

Pathways:
Bacterial invasion of epithelial cells (map05100); Endocrine and other factor-regulated calcium reabsorption (map04961); Endocytosis (map04144); Fc gamma R-mediated phagocytosis (map04666); Synaptic vesicle cycle (map04721)

Associated metabolites:
Guanosine triphosphate; Guanosine diphosphate; Phosphate; Water

Gene Ontology:
Biological process: receptor internalization; transferrin transport; synaptic vesicle transport; antigen processing and presentation of exogenous peptide antigen via MHC class II; G2/M transition of mitotic cell cycle; post-Golgi vesicle-mediated transport; cellular membrane organization; signal transduction; positive regulation of transcription, DNA-dependent; positive regulation of apoptotic process
Cellular component: plasma membrane; Golgi membrane; cell junction; postsynaptic membrane; postsynaptic density; midbody; microtubule; cytosol
Function: nucleoside-triphosphatase activity; nucleotide binding; catalytic activity; hydrolase activity; binding; hydrolase activity, acting on acid anhydrides; hydrolase activity, acting on acid anhydrides, in phosphorus-containing anhydrides; gtpase activity; pyrophosphatase activity; gtp binding; purine nucleotide binding; guanyl ribonucleotide binding; guanyl nucleotide binding
Molecular function: microtubule binding; GTP binding; enzyme binding; GTPase activity; phospholipid binding

References:
PMID 15489334, PMID 19608861, PMID 18691976, PMID 15302935, PMID 15057824, PMID 16234328, PMID 16325581, PMID 7590285, PMID 11583995, PMID 15731758, PMID 16227997, PMID 17932957, PMID 17636067, PMID 19623537

Protein: Dynamin-2 (gene DNM2, UniProt P50570, HMDBP08364, locus 19p13.2)